Kinetic measurements of one enzymatic reaction
Bacillus cereus: beta-amylase (EC 3.2.1.2), Q9Z4N9. Source: Cloning, sequencing, and expression of a beta-amylase gene from Bacillus cereus var. mycoides and characterization of its products (PMID 8987540).
  - forward direction; recombinant; pH 7, 25 °C; kcat 1200 s^-1, kcat/Km(Maltohexaose) 1.35e+06 M^-1 s^-1, Km(Maltohexaose) 0.00089 M

Reaction: H2O + Maltohexaose <-> beta-Maltose + Maltotetraose (SABIO-RK)
MetaNetX Reaction: MNXR132339